Ligand: Serpind1
Organism: Mus musculus
Protein name: Heparin cofactor 2

Receptors in cell-cell communication lists:
Lrp1 (Prolow-density lipoprotein receptor-related protein 1): listed by ConnectomeDB2025; inferred from the human pair; PMID 8626456